Ligand: ProstaglandinF2a (made or released through PRXL2B)
Organism: Homo sapiens

Receptors in cell-cell communication lists:
1. PTGFR (Prostaglandin F2-alpha receptor): listed by CellPhoneDB v5; ligand-receptor